Reaction: a 3,4-dihydroxy-5-(all-trans-polyprenyl)benzoate + S-adenosyl-L-methionine = a 4-hydroxy-3-methoxy-5-(all-trans-polyprenyl)benzoate + S-adenosyl-L-homocysteine
Not balanced or not checked.
Compounds:
- a 3,4-dihydroxy-5-(all-trans-polyprenyl)benzoate (MNXM1088779; rheaP:10930)
- S-adenosyl-L-methionine (MNXM1363767; chebi:59789), C15H23N6O5S, charge 1, SMILES C[S+](CC[C@H]([NH3+])C(=O)[O-])C[C@H]1O[C@@H](N2C=NC3=C2N=CN=C3N)[C@H](O)[C@@H]1O
- a 4-hydroxy-3-methoxy-5-(all-trans-polyprenyl)benzoate (MNXM1088780; rheaP:10931)
- S-adenosyl-L-homocysteine (MNXM1102167; chebi:57856), C14H20N6O5S, charge 0, SMILES NC1=NC=NC2=C1N=CN2[C@@H]1O[C@H](CSCC[C@H]([NH3+])C(=O)[O-])[C@@H](O)[C@H]1O

The same reaction in each source database:
- Rhea: a 3,4-dihydroxy-5-(all-trans-polyprenyl)benzoate + S-adenosyl-L-methionine = a 4-hydroxy-3-methoxy-5-(all-trans-polyprenyl)benzoate + S-adenosyl-L-homocysteine + H(+)

Names: polyprenyldihydroxybenzoate methyltransferase
EC numbers: 2.1.1.114 (polyprenyldihydroxybenzoate methyltransferase)
Source identifiers: Rhea 44452
MetaNetX MNXR168520
